Automatic matches of the figure's words to Homo sapiens gene names (unchecked): IL1B, CASP1, CGAS, AIM2, ARG1, NOS2, IRF3

Caption: The intracellular bacteria Brucella abortus enters the host cell and ensures its survival by forming the Brucella-containing vacuole (BCV). Initially, the recognition of bacterial c-di-GMP activates STING and triggers type I interferon response and upregulation of NOS2 and GBPs expression. GBPs promote lysis of the BCV by exposing bacterial components, like bacterial DNA in the cytosol, thus enabling activation of AIM2 and IL-1β secretion. Additionally, release of Brucella genomic DNA in the cytosol may activate cGAS generating cGAMP (dotted line) resulting in further amplification of type I IFN signaling pathway.
Paper: Brucella abortus triggers a cGAS-independent STING pathway to induce host protection that involves guanylate-binding proteins and inflammasome activation. Miriam M. Costa Franco, et al. J Immunol. ;200(2):607-622. PMC5760291, F10
Pathway figure: Brucella abortus triggers a cGAS-independent STING pathway to induce host protection that involves guanylate-binding proteins and inflammasome activation
